Lipopolysaccharides
Epinephelus awoara, Comparative Toxicogenomics Database, MeSH D008070

Lipopolysaccharides results in increased expression of mRNA:
- FTMT (PMID 22210544)
